EC 1.13.11.55: sulfur oxygenase/reductase

Reaction catalysed:
- 4 sulfur + O2 + 4 H2O = 2 hydrogen sulfide + 2 sulfite + 6 H(+)
Other names: sulfur oxygenase; sulfur oxygenase reductase
Comments:
- Elemental sulfur is both the electron donor and one of the two known acceptors, the other being oxygen.
- Thiosulfate is also observed as a product, but is likely formed non-enzymically by a reaction between sulfite and sulfur.
- This enzyme differs from EC 1.13.11.18 and EC 1.12.98.4 in that both activities occur simultaneously.
Class: Oxidoreductases (EC 1.-.-.-) > Acting on single donors with incorporation of molecular oxygen (oxygenases). The oxygen incorporated need not be derived from O2 (EC 1.13.-.-) > With incorporation of two atoms of oxygen (EC 1.13.11.-)
Rhea reactions: 4 sulfur + O2 + 4 H2O = 2 hydrogen sulfide + 2 sulfite + 6 H(+) (RHEA:13957)
Cofactors recorded on its proteins: Fe cation (1)

Swiss-Prot proteins (1 in 1 organisms):
- Acidianus ambivalens (Desulfurolobus ambivalens): sor (P29082)
